# HTH-type transcriptional regulator, dimethyl sulfoxide reductase transcription regulator
KEGG ortholog K23348
Symbol: dmsR
